Regulon: PdxQ3 regulon
Species: Burkholderia pseudomallei K96243
Database: RegPrecise 3
Biological process: Metabolite transport; Pyridoxine/pyridoxal homeostasis
Regulator family: GntR/MocR
Regulator locus tag: BPSS0449
Regulog: PdxQ3 - Burkholderia
Regulator type: Transcription factor
Size: 1 genes in 1 operons
Method: comparative genomics reconstruction; positions are relative to the first gene's start codon

Regulated operons:
Operon PF01965
  Site: GATGTATC-(1)-ATGACAAT-(6)-ATTGTATT at -85 (score 13.6)
  PF01965 (BPSS0450): ThiJ/PfpI domain-containing protein
